Ginkgolide A (cpd04765) in ModelSEED biochemistry

formula C20H24O9, charge 0, mass 408.0; SMILES C[C@@H]1C(=O)O[C@H]2CC34[C@H]5C[C@@H](C(C)(C)C)C36[C@@H](OC(=O)[C@H]6O)O[C@@]4(C(=O)O5)[C@]21O; InChIKey FPUXKXIZEIDQKW-VTPWKYHPSA-N

KEGG C07601

Consumed in:
- Ginkgolide A => Copalyl diphosphate (rxn11911)
- Ginkgolide A => Copalyl diphosphate (rxn39899)